Pathway figure: Effect of Laminaria japonica on Metabolic Syndrome: A Systematic Review of Its Efficacy and Mechanism of Action
Paper: The Effect of Laminaria japonica on Metabolic Syndrome: A Systematic Review of Its Efficacy and Mechanism of Action. In-Seon Lee, et al. Nutrients. 2022 Aug;14(15):3046. PMC9370431, F2

Caption: Schematic overview of main mechanisms of Laminaria japonica (LJP) against diabetes. Insulin resistance with impairment of insulin signaling, hyperinsulinemia, and hyperglycemia contributes to multiple processes including elevated free fatty acids (FFA), protein kinase C (PKC) activation, and oxidative stress, contributing to inflammation and endothelial dysfunction simultaneously. LJP may decrease the mobilization of FFA and oxidative stress, the downregulation of PKC, and the modulation of inflammatory mediators including tumor necrosis factor-α (TNF-α) and interleukins, and the nuclear factor kappa B (NF-κB) signaling pathway. Meanwhile, α-glucosidases are glycoside hydrolases found on the luminal surface of enterocytes containing maltase activities. LJP can help regulate and maintain an adequate blood sugar level by inhibiting α-glucosidase. LJP also has the potential to increase glucose uptake and responsiveness to insulin in the muscle and recover the pancreatic islet cell secreting function. FFA: free fatty acids; LJP: Laminaria japonica; NF-κB: nuclear factor kappa B; PKC: protein kinase C; TNF-α: tumor necrosis factor-α; ↑: increased; ↓: decreased.
